Reaction: ATP + Acyclovir <-> ADP + Acyclovir monophosphate (SABIO-RK)

Human herpesvirus 1: thymidine kinase (EC 2.7.1.21).
  Acyclovir + ATP => ADP + Acyclovir monophosphate; rate law Michaelis-Menten; recombinant; pH 6, 37 °C; kcat 0.015 s^-1, kcat/Km(Acyclovir) 36 M^-1 s^-1, concentration(unknown compound) 1e-10 to 2.5e-10 M, Km(Acyclovir) 0.000417 M, concentration(ATP) 0.01 M
Human herpesvirus 1: thymidine kinase (EC 2.7.1.21), TK (Q9QNF7). Source: Substrate diversity of herpes simplex virus thymidine kinase. Impact Of the kinematics of the enzyme (PMID 10542226).
  Acyclovir + ATP => Acyclovir monophosphate + ADP; rate law Michaelis-Menten; pH 6.5; Km(Acyclovir) 0.0002 ± 5e-05 M, concentration(ATP) 0.005 M
  ATP + Acyclovir => Acyclovir monophosphate + ADP; concentration(ATP) 0.005 M, Km(Acyclovir) 0.00051 ± 0.0001 M
Human herpesvirus 1: thymidine kinase (EC 2.7.1.21), TK (Q9QNF7). Source: Characterization of herpes simplex virus type 1 thymidine kinase mutants engineered for improved ganciclovir or acyclovir activity (PMID 12192082).
  Acyclovir + ATP => ADP + Acyclovir monophosphate; rate law Michaelis-Menten; recombinant; pH 6, 37 °C; concentration(ATP) 0.01 M, Km(Acyclovir) 0.000417 M, kcat 0.015 s^-1, kcat/Km(Acyclovir) 36 M^-1 s^-1
  ATP + Acyclovir => ADP + Acyclovir monophosphate; kcat/Km(Acyclovir) 83 M^-1 s^-1, concentration(ATP) 0.01 M, kcat 0.00047 s^-1, Km(Acyclovir) 5.6e-06 M
  Acyclovir + ATP => ADP + Acyclovir monophosphate; concentration(ATP) 0.01 M, kcat/Km(Acyclovir) 83 M^-1 s^-1, Km(Acyclovir) 3.37e-06 M, kcat 0.00028 s^-1
  ATP + Acyclovir => ADP + Acyclovir monophosphate; concentration(ATP) 0.01 M, Km(Acyclovir) 9.79e-06 M, kcat/Km(Acyclovir) 44 M^-1 s^-1, kcat 0.00043 s^-1